Multiple regulatory pathways are utilized by the cell to control activation of the STING signaling pathway
AMP-activated Kinase (AMPK) Promotes Innate Immunity and Antiviral Defense through Modulation of Stimulator of Interferon Genes (STING) Signaling. Daniel Prantner, et al. J Biol Chem. 2017 Jan 6;292(1):292-304. PMC5217687, F11

Multiple regulatory pathways are utilized by the cell to control activation of the STING signaling pathway. A, our data support a model in which the presence of AMPK signaling is required for optimal activation of STING-dependent signaling. Conditions that interfere with AMPK signaling, including chelation of intracellular calcium (1), pharmacologic inhibition of AMPK signaling (2), or genetic ablation of AMPK signaling (3) inhibit STING-dependent signaling. As ULK1−/− and ULK1−/−ULK2−/− MEFs exhibit no defect in response to STING agonists, we conclude that the regulatory role of AMPK on STING is independent of ULK1 and that the ULK1 inhibitor SBI-0206965 has off-target effects leading to signal impairment. B, the exact role of AMPK in the regulation of STING is unknown at present. AMPK might directly promote STING signaling by substrate level phosphorylation (1). Alternatively, it might act indirectly by activating a positive regulator (PR) or inhibiting a negative regulator (NR) of STING-dependent signaling (2). An alternate possibility is that the STING signaling pathway operates efficiently in a narrow metabolic window and is indirectly inhibited in the absence of the catabolic pathways promoted by AMPK (3). Future studies will delineate which of these mechanisms is operative.
